# KAT2B
Type: protein
Organism: Homo sapiens
Identifier: Q92831
Protein name: Histone acetyltransferase KAT2B

Targets:
1. KAT2B up-regulates MYOD1 by acetylation. PMID 10944526
2. KAT2B up-regulates NOTCH (protein family) by acetylation. PMID 22120716
3. KAT2B up-regulates NOTCH1 by acetylation. PMID 22120716, PMID 23029358
4. KAT2B up-regulates SMAD2 by acetylation at Lys19; acting in P300/PCAF. PMID 17074756
5. KAT2B down-regulates the activity of GLI1 by acetylation. PMID 32917954
6. KAT2B down-regulates the activity of H3-2 by acetylation at Lys15, Lys10; acting in SAGA complex. PMID 34811519
7. KAT2B down-regulates the activity of H3-3A by acetylation at Lys15, Lys10; acting in SAGA complex. PMID 34811519
8. KAT2B down-regulates the activity of H3-4 by acetylation at Lys10, Lys15; acting in SAGA complex. PMID 34811519
9. KAT2B down-regulates the activity of H3-5 by acetylation at Lys10, Lys15; acting in SAGA complex. PMID 34811519
10. KAT2B down-regulates the activity of H3C1 by acetylation at Lys15, Lys10; acting in SAGA complex. PMID 34811519
11. KAT2B down-regulates the activity of H3C15 by acetylation at Lys15, Lys10; acting in SAGA complex. PMID 34811519
12. KAT2B down-regulates the activity of H3Y1 by acetylation at Lys10; acting in SAGA complex. PMID 34811519
13. KAT2B down-regulates the activity of H3Y2 by acetylation at Lys10; acting in SAGA complex. PMID 34811519
14. KAT2B down-regulates the activity of Histone H3 (protein family) by acetylation; acting in SAGA complex. PMID 34811519
15. KAT2B up-regulates MEF2C by binding. PMID 11062529
16. KAT2B up-regulates MYOD1 by binding. PMID 10944526
17. KAT2B up-regulates SMAD3 by binding. PMID 11058129
18. KAT2B is a component of P300/PCAF (complex). PMID 21131905
19. KAT2B is a component of SAGA complex (complex). PMID 34811519